Curated chemical-gene interactions, Comparative Toxicogenomics Database
Organism: Hynobius retardatus

The compound results in decreased expression of mRNA:
- TSHB (PMID 11017775)

Compound: Triiodothyronine (MeSH D014284)
